Reaction: H2O2 + D-Tyrosinol <-> 2 H2O + Oxidized donor (SABIO-RK)

Armoracia rusticana: peroxidase (EC 1.11.1.7), PRXC1B (P15232), PRXC1C (P15233). Source: Stereospecificity of horseradish peroxidase (PMID 15653431).
  - D-Tyrosinol + H2O2 => H2O + Oxidized donor; rate law Ping Pong Bi Bi; pH 7; concentration(H2O2) 0.00025 M, kcat 402 ± 19 s^-1, rate const. 3900 ± 120 M^-1 s^-1, concentration(D-Tyrosinol) 0 to 0.05 M, Km(D-Tyrosinol) 0.1031 ± 0.0081 M, Km(H2O2) 2.36e-05 ± 3e-06 M, concentration(unknown compound) 5e-09 M